MNXR175844: RXN-10838.c

Reaction: 2 L-alanine + 2 H(+) + N-acetyl-demethyl-L-phosphinothricin = N-Acetyldemethylphosphinothricin tripeptide + 2 H2O
Mass and charge balanced.
Compounds:
- L-alanine (MNXM1105732; chebi:57972), C3H7NO2, charge 0, SMILES C[C@H]([NH3+])C(=O)[O-]
- H(+) (MNXM1; mnx:PROTON), H, charge 1, SMILES [H+]
- N-acetyl-demethyl-L-phosphinothricin (MNXM4699; chebi:86401), C6H10NO5P, charge -2, SMILES CC(=O)N[C@@H](CC[PH](=O)[O-])C(=O)[O-]
- N-Acetyldemethylphosphinothricin tripeptide (MNXM5835; chebi:81406), C12H22N3O7P, charge 0, SMILES CC(=O)N[C@@H](CC[PH](=O)O)C(=O)N[C@@H](C)C(=O)N[C@@H](C)C(=O)O
- H2O (WATER; mnx:WATER), H2O, charge 0, SMILES [H]O[H]

The same reaction in each source database:
- ModelSEED rxn21149 (RXN-10838.c): 2 L-Alanine + N-Adpt = 2 H2O + N-acetyl-demethyl-PTT
